# HNRNPL
Organism: Homo sapiens
Identifier: P14866
Protein name: Heterogeneous nuclear ribonucleoprotein L

Regulation collected from pathway and interaction resources:
1. CAMK4 (Calcium/calmodulin-dependent protein kinase type IV) activates HNRNPL [PhosphoSite, SIGNOR, iPTMnet; PMID 22570490]
2. FGFR3 (Fibroblast growth factor receptor 3) acts on HNRNPL [HPRD, PhosphoPoint, SPIKE; PMID 16169070]
3. AR (Androgen receptor) regulates transcription of HNRNPL [HTRIdb; PMID 20610535]
4. SRSF2 (Serine/arginine-rich splicing factor 2) induces transcription of HNRNPL [IntAct; PMID 23663783]
5. YY1 (Transcriptional repressor protein YY1) represses transcription of HNRNPL [ORegAnno, ReMap, DoRothEA confidence A; PMID 22951020]
6. hsa-miR-30a-3p targets the mRNA of HNRNPL [miRTarBase; PMID 33397440]
7. Phosphorylation at Ser544 by CAMK4 [PhosphoSite, SIGNOR; PMID 22570490]
8. Binding partners, no direction known: APEX1 [BioGRID, HPRD; PMID 11809897]; CSE1L [HPRD, SPIKE; PMID 16169070]; HMG20B [HPRD, SPIKE; PMID 16169070]; HNRNPA2B1 [BioGRID, DIP, HINT, HPRD, IntAct; PMID 10441480, 23976881, 35271311]; HNRNPK [HINT, HPRD, IntAct, Lit-BM-17, SPIKE; PMID 10772858, 10809782, 33174841, 35271311, 16713569]; HNRNPL [HINT, HPRD, Lit-BM-17; PMID 10772858, 34750379]; PCBP2 [HINT, HPRD, Lit-BM-17, SPIKE; PMID 10772858, 21623344, 8871564, 16713569]; PJA1 [HPRD, SPIKE; PMID 16169070]; PTBP1 [HINT, HPRD, Lit-BM-17, SPIKE; PMID 10772858, 35271311, 9563502, 16713569]; TOP1 [HINT, SPIKE; PMID 15848144, 35271311, 17145710]

Intercellular roles and location: intracellular, transmembrane